Organism: Homo sapiens
Source: CollecTRI
Content: signed transcription factor to target gene interactions collected from curated and text-mined resources

Activated targets (1):
- SLC2A3 (solute carrier family 2 member 3): Pavlidis2021; PMID 23493374

Repressed targets (33):
- ABCB1 (ATP binding cassette subfamily B member 1): SIGNOR, TRRUST; PMID 11865062
- ALOX5 (arachidonate 5-lipoxygenase): SIGNOR, TRRUST; PMID 19781662
- BDNF (brain derived neurotrophic factor): SIGNOR; PMID 14593183, 18599437
- CCND1 (cyclin D1): SIGNOR, TRRUST; PMID 15870696
- CDKL5 (cyclin dependent kinase like 5): TRRUST (sign from the factor's usual mode); PMID 16330482
- CRH (corticotropin releasing hormone): SIGNOR; PMID 17108082
- DLL1 (delta like canonical Notch ligand 1): SIGNOR; PMID 25420914
- DLX5 (distal-less homeobox 5): SIGNOR, TRRUST; PMID 19195802
- EHMT2 (euchromatic histone lysine methyltransferase 2): Pavlidis2021; PMID 24990928
- ESR1 (estrogen receptor 1): SIGNOR, TRRUST; PMID 15870696, 21655924, 23242655
- FKBP5 (FKBP prolyl isomerase 5): SIGNOR; PMID 16002417
- FOXP3 (forkhead box P3): IntAct (sign from the factor's usual mode); PMID 19109157
- FXYD1 (FXYD domain containing ion transport regulator 1): Pavlidis2021; PMID 21394759
- GAD1 (glutamate decarboxylase 1): SIGNOR, TRRUST; PMID 19029285
- GRIA2 (glutamate ionotropic receptor AMPA type subunit 2): SIGNOR; PMID 22262897
- GRIN2B (glutamate ionotropic receptor NMDA type subunit 2B): SIGNOR; PMID 18952054
- HDAC7 (histone deacetylase 7): GOA; PMID 25722434
- IGFBP3 (insulin like growth factor binding protein 3): SIGNOR, TRRUST; PMID 17278996
- MEF2C (myocyte enhancer factor 2C): SIGNOR; PMID 18511691
- MGMT (O-6-methylguanine-DNA methyltransferase): SIGNOR, TRRUST; PMID 15657354
- MYOCD (myocardin): GOA; PMID 25722434
- NOTCH1 (notch receptor 1): SIGNOR; PMID 25420914
- NOX4 (NADPH oxidase 4): GOA; PMID 25722434
- PCDH7 (protocadherin 7): Pavlidis2021; PMID 21824415
- PCDHB1 (protocadherin beta 1): Pavlidis2021; PMID 21824415
- PLA2G7 (phospholipase A2 group VII): GOA; PMID 25722434
- PTPN1 (protein tyrosine phosphatase non-receptor type 1): SIGNOR; PMID 26214522
- RBFOX1 (RNA binding fox-1 homolog 1): SIGNOR; PMID 18511691
- RELN (reelin): SIGNOR, TRRUST; PMID 19029285
- SGK1 (serum/glucocorticoid regulated kinase 1): SIGNOR; PMID 16002417
- SLC25A4 (solute carrier family 25 member 4): Pavlidis2021; PMID 20504995
- SRF (serum response factor): GOA; PMID 25722434
- TFF1 (trefoil factor 1): SIGNOR, TRRUST; PMID 15870696

Transcription factor: MECP2 (methyl-CpG binding protein 2)
